Fatty acid biosynthesis

Source: MetaCrop pathway diagram (crop plants)
Compartment: plastid

Processes:
1. NADPH + 3-oxoacyl-ACP <=> NADP+ + 3-hydroxyacyl-ACP
   catalysed by: 3-oxoacyl-[acyl-carrier-protein] reductase (EC 1.1.1.100)
2. 3-hydroxyacyl-ACP <=> enoyl-ACP
   catalysed by: 4.2.1.-
3. NADH + enoyl-ACP <=> NAD+ + acyl-ACP
   catalysed by: enoyl-[acyl-carrier-protein] reductase (NADH) (EC 1.3.1.9)
4. malonyl-ACP + acyl-ACP => CO2 + ACP + 3-oxoacyl-ACP
   catalysed by: beta-ketoacyl-[acyl-carrier-protein] synthase I (EC 2.3.1.41)
5. CoA + malonyl-ACP <=> ACP + malonyl-CoA
   catalysed by: [acyl-carrier-protein] S-malonyltransferase (EC 2.3.1.39)
6. ADP + P + malonyl-CoA <=> ATP + HCO3- + acetyl-CoA
   catalysed by: acetyl-CoA carboxylase (EC 6.4.1.2)
7. NAD+ + pyruvate + CoA => NADH + CO2 + acetyl-CoA
   catalysed by: pyruvate dehydrogenase (1.2.4.1, 2.3.1.12, 1.8.1.4)
8. PP + AMP + acetyl-CoA <=> ATP + CoA + acetate
   catalysed by: acetate--CoA ligase (EC 6.2.1.1)
9. oleoyl-ACP => ACP + oleate
   catalysed by: oleoyl-[acyl-carrier-protein] hydrolase (EC 3.1.2.14)
10. palmitoyl-CoA => CoA + palmitate
   catalysed by: palmitoyl-CoA hydrolase (EC 3.1.2.2)
